# GSK-3 group

Organism: Bos taurus
Source: Phospho.ELM

Substrates and sites (1):
- PRKAR2A (protein kinase cAMP-dependent type II regulatory subunit alpha): S45 DYFTRLREARSRASTPPAAPP; S48 TRLREARSRASTPPAAPPSGS; PMID 6293815
